# Cyanidin 3-O-rutinoside <=> Cyanidin-3-(p-coumaroyl)-rutinoside-5-glucoside
KEGG reaction R07900

Equation:
Cyanidin 3-O-rutinoside <=> Cyanidin-3-(p-coumaroyl)-rutinoside-5-glucoside

Compounds:
  Cyanidin 3-O-rutinoside (C08620, C27H31O15)
  Cyanidin-3-(p-coumaroyl)-rutinoside-5-glucoside (C16292, C42H47O22)

Substrate-product pairs:
  Cyanidin 3-O-rutinoside / Cyanidin-3-(p-coumaroyl)-rutinoside-5-glucoside (RC02023)

Pathways:
  Anthocyanin biosynthesis (map00942)

Comment:
  anthocyanin 5-O-glucosyltransferase
  No genetic locus encoding the 5GT gene has yet been identified.
  multi-step reaction
  incomplete reaction
